Acrolein (part 28 of 29)
Homo sapiens, Comparative Toxicogenomics Database, MeSH D000171

- [Acrolein co-treated with methacrylaldehyde co-treated with alpha-pinene co-treated with Ozone] results in increased oxidation of ZDHHC5 mRNA (PMID 32699268)
- [Air Pollutants results in increased abundance of [Acrolein co-treated with methacrylaldehyde co-treated with alpha-pinene co-treated with Ozone]] which results in increased oxidation of ZDHHC5 mRNA (PMID 32699268)
- [Acrolein co-treated with methacrylaldehyde co-treated with alpha-pinene co-treated with Ozone] results in decreased expression of and results in increased oxidation of ZEB1 mRNA (PMID 32699268)
- [Acrolein co-treated with methacrylaldehyde co-treated with Ozone] results in decreased expression of ZEB1 mRNA (PMID 32845096)
- [Air Pollutants results in increased abundance of [Acrolein co-treated with methacrylaldehyde co-treated with alpha-pinene co-treated with Ozone]] which results in decreased expression of and results in increased oxidation of ZEB1 mRNA (PMID 32699268)
- [Acrolein co-treated with methacrylaldehyde co-treated with alpha-pinene co-treated with Ozone] results in increased oxidation of ZEB2 mRNA (PMID 32699268)
- [Air Pollutants results in increased abundance of [Acrolein co-treated with methacrylaldehyde co-treated with alpha-pinene co-treated with Ozone]] which results in increased oxidation of ZEB2 mRNA (PMID 32699268)
- [Acrolein co-treated with methacrylaldehyde co-treated with alpha-pinene co-treated with Ozone] results in increased expression of ZFAND1 mRNA (PMID 32699268)
- [Air Pollutants results in increased abundance of [Acrolein co-treated with methacrylaldehyde co-treated with alpha-pinene co-treated with Ozone]] which results in increased expression of ZFAND1 mRNA (PMID 32699268)
- [Acrolein co-treated with methacrylaldehyde co-treated with alpha-pinene co-treated with Ozone] results in increased oxidation of ZFAND2B mRNA (PMID 32699268)
- [Acrolein co-treated with methacrylaldehyde co-treated with Ozone] results in increased oxidation of ZFAND2B mRNA (PMID 32845096)
- [Air Pollutants results in increased abundance of [Acrolein co-treated with methacrylaldehyde co-treated with alpha-pinene co-treated with Ozone]] which results in increased oxidation of ZFAND2B mRNA (PMID 32699268)
- [Acrolein co-treated with methacrylaldehyde co-treated with alpha-pinene co-treated with Ozone] results in decreased expression of ZFAND5 mRNA (PMID 32699268)
- [Air Pollutants results in increased abundance of [Acrolein co-treated with methacrylaldehyde co-treated with alpha-pinene co-treated with Ozone]] which results in decreased expression of ZFAND5 mRNA (PMID 32699268)
- [Acrolein co-treated with methacrylaldehyde co-treated with alpha-pinene co-treated with Ozone] affects the expression of ZFAT mRNA (PMID 32699268)
- [Air Pollutants results in increased abundance of [Acrolein co-treated with methacrylaldehyde co-treated with alpha-pinene co-treated with Ozone]] which affects the expression of ZFAT mRNA (PMID 32699268)
- [Acrolein co-treated with methacrylaldehyde co-treated with alpha-pinene co-treated with Ozone] results in increased oxidation of ZFC3H1 mRNA (PMID 32699268)
- [Air Pollutants results in increased abundance of [Acrolein co-treated with methacrylaldehyde co-treated with alpha-pinene co-treated with Ozone]] which results in increased oxidation of ZFC3H1 mRNA (PMID 32699268)
- [Acrolein co-treated with methacrylaldehyde co-treated with alpha-pinene co-treated with Ozone] results in decreased expression of ZFP1 mRNA (PMID 32699268)
- [Air Pollutants results in increased abundance of [Acrolein co-treated with methacrylaldehyde co-treated with alpha-pinene co-treated with Ozone]] which results in decreased expression of ZFP1 mRNA (PMID 32699268)
- [Acrolein co-treated with methacrylaldehyde co-treated with alpha-pinene co-treated with Ozone] results in decreased expression of ZFP69 mRNA (PMID 32699268)
- [Acrolein co-treated with methacrylaldehyde co-treated with Ozone] results in decreased expression of ZFP69 mRNA (PMID 32845096)
- [Air Pollutants results in increased abundance of [Acrolein co-treated with methacrylaldehyde co-treated with alpha-pinene co-treated with Ozone]] which results in decreased expression of ZFP69 mRNA (PMID 32699268)
- [Acrolein co-treated with methacrylaldehyde co-treated with alpha-pinene co-treated with Ozone] affects the expression of ZFYVE19 mRNA (PMID 32699268)
- [Acrolein co-treated with methacrylaldehyde co-treated with Ozone] results in increased expression of ZFYVE19 mRNA (PMID 32845096)
- [Air Pollutants results in increased abundance of [Acrolein co-treated with methacrylaldehyde co-treated with alpha-pinene co-treated with Ozone]] which affects the expression of ZFYVE19 mRNA (PMID 32699268)
- [Acrolein co-treated with methacrylaldehyde co-treated with alpha-pinene co-treated with Ozone] results in decreased expression of and results in increased oxidation of ZFYVE26 mRNA (PMID 32699268)
- [Acrolein co-treated with methacrylaldehyde co-treated with Ozone] results in increased oxidation of ZFYVE26 mRNA (PMID 32845096)
- [Air Pollutants results in increased abundance of [Acrolein co-treated with methacrylaldehyde co-treated with alpha-pinene co-treated with Ozone]] which results in decreased expression of and results in increased oxidation of ZFYVE26 mRNA (PMID 32699268)
- [Acrolein co-treated with methacrylaldehyde co-treated with alpha-pinene co-treated with Ozone] results in decreased expression of ZFYVE27 mRNA (PMID 32699268)
- [Air Pollutants results in increased abundance of [Acrolein co-treated with methacrylaldehyde co-treated with alpha-pinene co-treated with Ozone]] which results in decreased expression of ZFYVE27 mRNA (PMID 32699268)
- [Acrolein co-treated with methacrylaldehyde co-treated with alpha-pinene co-treated with Ozone] results in increased oxidation of ZGPAT mRNA (PMID 32699268)
- [Air Pollutants results in increased abundance of [Acrolein co-treated with methacrylaldehyde co-treated with alpha-pinene co-treated with Ozone]] which results in increased oxidation of ZGPAT mRNA (PMID 32699268)
- [Acrolein co-treated with methacrylaldehyde co-treated with alpha-pinene co-treated with Ozone] results in decreased expression of ZHX3 mRNA (PMID 32699268)
- [Air Pollutants results in increased abundance of [Acrolein co-treated with methacrylaldehyde co-treated with alpha-pinene co-treated with Ozone]] which results in decreased expression of ZHX3 mRNA (PMID 32699268)
- [Acrolein co-treated with methacrylaldehyde co-treated with alpha-pinene co-treated with Ozone] results in increased oxidation of ZMAT2 mRNA (PMID 32699268)
- [Air Pollutants results in increased abundance of [Acrolein co-treated with methacrylaldehyde co-treated with alpha-pinene co-treated with Ozone]] which results in increased oxidation of ZMAT2 mRNA (PMID 32699268)
- [Acrolein co-treated with methacrylaldehyde co-treated with alpha-pinene co-treated with Ozone] results in increased oxidation of ZMIZ2 mRNA (PMID 32699268)
- [Air Pollutants results in increased abundance of [Acrolein co-treated with methacrylaldehyde co-treated with alpha-pinene co-treated with Ozone]] which results in increased oxidation of ZMIZ2 mRNA (PMID 32699268)
- [Acrolein co-treated with methacrylaldehyde co-treated with alpha-pinene co-treated with Ozone] results in increased oxidation of ZMYM3 mRNA (PMID 32699268)
- [Air Pollutants results in increased abundance of [Acrolein co-treated with methacrylaldehyde co-treated with alpha-pinene co-treated with Ozone]] which results in increased oxidation of ZMYM3 mRNA (PMID 32699268)
- [Acrolein co-treated with methacrylaldehyde co-treated with alpha-pinene co-treated with Ozone] results in decreased expression of ZMYM5 mRNA (PMID 32699268)
- [Air Pollutants results in increased abundance of [Acrolein co-treated with methacrylaldehyde co-treated with alpha-pinene co-treated with Ozone]] which results in decreased expression of ZMYM5 mRNA (PMID 32699268)
- [Acrolein co-treated with methacrylaldehyde co-treated with Ozone] results in increased oxidation of ZMYND11 mRNA (PMID 32845096)
- [Acrolein co-treated with methacrylaldehyde co-treated with alpha-pinene co-treated with Ozone] results in decreased expression of ZMYND8 mRNA (PMID 32699268)
- [Acrolein co-treated with methacrylaldehyde co-treated with Ozone] results in decreased expression of ZMYND8 mRNA (PMID 32845096)
- [Air Pollutants results in increased abundance of [Acrolein co-treated with methacrylaldehyde co-treated with alpha-pinene co-treated with Ozone]] which results in decreased expression of ZMYND8 mRNA (PMID 32699268)
- [Acrolein co-treated with methacrylaldehyde co-treated with alpha-pinene co-treated with Ozone] results in decreased expression of ZNF12 mRNA (PMID 32699268)
- [Air Pollutants results in increased abundance of [Acrolein co-treated with methacrylaldehyde co-treated with alpha-pinene co-treated with Ozone]] which results in decreased expression of ZNF12 mRNA (PMID 32699268)
- [Acrolein co-treated with methacrylaldehyde co-treated with alpha-pinene co-treated with Ozone] results in decreased expression of ZNF180 mRNA (PMID 32699268)
- [Acrolein co-treated with methacrylaldehyde co-treated with Ozone] results in decreased expression of ZNF180 mRNA (PMID 32845096)
- [Air Pollutants results in increased abundance of [Acrolein co-treated with methacrylaldehyde co-treated with alpha-pinene co-treated with Ozone]] which results in decreased expression of ZNF180 mRNA (PMID 32699268)
- [Acrolein co-treated with methacrylaldehyde co-treated with alpha-pinene co-treated with Ozone] results in increased expression of ZNF185 mRNA (PMID 32699268)
- [Acrolein co-treated with methacrylaldehyde co-treated with Ozone] results in increased expression of ZNF185 mRNA (PMID 32845096)
- [Air Pollutants results in increased abundance of [Acrolein co-treated with methacrylaldehyde co-treated with alpha-pinene co-treated with Ozone]] which results in increased expression of ZNF185 mRNA (PMID 32699268)
- [Acrolein co-treated with methacrylaldehyde co-treated with alpha-pinene co-treated with Ozone] results in increased expression of ZNF211 mRNA (PMID 32699268)
- [Acrolein co-treated with methacrylaldehyde co-treated with Ozone] results in increased expression of ZNF211 mRNA (PMID 32845096)
- [Air Pollutants results in increased abundance of [Acrolein co-treated with methacrylaldehyde co-treated with alpha-pinene co-treated with Ozone]] which results in increased expression of ZNF211 mRNA (PMID 32699268)
- [Acrolein co-treated with methacrylaldehyde co-treated with alpha-pinene co-treated with Ozone] results in increased oxidation of ZNF215 mRNA (PMID 32699268)
- [Air Pollutants results in increased abundance of [Acrolein co-treated with methacrylaldehyde co-treated with alpha-pinene co-treated with Ozone]] which results in increased oxidation of ZNF215 mRNA (PMID 32699268)
- [Acrolein co-treated with methacrylaldehyde co-treated with alpha-pinene co-treated with Ozone] results in increased oxidation of ZNF219 mRNA (PMID 32699268)
- [Air Pollutants results in increased abundance of [Acrolein co-treated with methacrylaldehyde co-treated with alpha-pinene co-treated with Ozone]] which results in increased oxidation of ZNF219 mRNA (PMID 32699268)
- [Acrolein co-treated with methacrylaldehyde co-treated with alpha-pinene co-treated with Ozone] results in increased oxidation of ZNF224 mRNA (PMID 32699268)
- [Air Pollutants results in increased abundance of [Acrolein co-treated with methacrylaldehyde co-treated with alpha-pinene co-treated with Ozone]] which results in increased oxidation of ZNF224 mRNA (PMID 32699268)
- [Acrolein co-treated with methacrylaldehyde co-treated with alpha-pinene co-treated with Ozone] results in decreased expression of ZNF227 mRNA (PMID 32699268)
- [Air Pollutants results in increased abundance of [Acrolein co-treated with methacrylaldehyde co-treated with alpha-pinene co-treated with Ozone]] which results in decreased expression of ZNF227 mRNA (PMID 32699268)
- [Acrolein co-treated with methacrylaldehyde co-treated with alpha-pinene co-treated with Ozone] results in increased expression of ZNF23 mRNA (PMID 32699268)
- [Air Pollutants results in increased abundance of [Acrolein co-treated with methacrylaldehyde co-treated with alpha-pinene co-treated with Ozone]] which results in increased expression of ZNF23 mRNA (PMID 32699268)
- [Acrolein co-treated with methacrylaldehyde co-treated with alpha-pinene co-treated with Ozone] results in increased oxidation of ZNF24 mRNA (PMID 32699268)
- [Air Pollutants results in increased abundance of [Acrolein co-treated with methacrylaldehyde co-treated with alpha-pinene co-treated with Ozone]] which results in increased oxidation of ZNF24 mRNA (PMID 32699268)
- [Acrolein co-treated with methacrylaldehyde co-treated with alpha-pinene co-treated with Ozone] results in increased expression of ZNF256 mRNA (PMID 32699268)
- [Air Pollutants results in increased abundance of [Acrolein co-treated with methacrylaldehyde co-treated with alpha-pinene co-treated with Ozone]] which results in increased expression of ZNF256 mRNA (PMID 32699268)
- [Acrolein co-treated with methacrylaldehyde co-treated with alpha-pinene co-treated with Ozone] results in decreased expression of ZNF264 mRNA (PMID 32699268)
- [Air Pollutants results in increased abundance of [Acrolein co-treated with methacrylaldehyde co-treated with alpha-pinene co-treated with Ozone]] which results in decreased expression of ZNF264 mRNA (PMID 32699268)
- [Acrolein co-treated with methacrylaldehyde co-treated with alpha-pinene co-treated with Ozone] results in increased expression of ZNF268 mRNA (PMID 32699268)
- [Air Pollutants results in increased abundance of [Acrolein co-treated with methacrylaldehyde co-treated with alpha-pinene co-treated with Ozone]] which results in increased expression of ZNF268 mRNA (PMID 32699268)
- [Acrolein co-treated with methacrylaldehyde co-treated with alpha-pinene co-treated with Ozone] results in decreased expression of ZNF296 mRNA (PMID 32699268)
- [Air Pollutants results in increased abundance of [Acrolein co-treated with methacrylaldehyde co-treated with alpha-pinene co-treated with Ozone]] which results in decreased expression of ZNF296 mRNA (PMID 32699268)
- [Acrolein co-treated with methacrylaldehyde co-treated with alpha-pinene co-treated with Ozone] results in increased oxidation of ZNF30 mRNA (PMID 32699268)
- [Air Pollutants results in increased abundance of [Acrolein co-treated with methacrylaldehyde co-treated with alpha-pinene co-treated with Ozone]] which results in increased oxidation of ZNF30 mRNA (PMID 32699268)
- [Acrolein co-treated with methacrylaldehyde co-treated with Ozone] results in decreased expression of ZNF345 mRNA (PMID 32845096)
- [Acrolein co-treated with methacrylaldehyde co-treated with alpha-pinene co-treated with Ozone] results in increased oxidation of ZNF410 mRNA (PMID 32699268)
- [Air Pollutants results in increased abundance of [Acrolein co-treated with methacrylaldehyde co-treated with alpha-pinene co-treated with Ozone]] which results in increased oxidation of ZNF410 mRNA (PMID 32699268)
- [Acrolein co-treated with methacrylaldehyde co-treated with alpha-pinene co-treated with Ozone] results in decreased expression of ZNF418 mRNA (PMID 32699268)
- [Air Pollutants results in increased abundance of [Acrolein co-treated with methacrylaldehyde co-treated with alpha-pinene co-treated with Ozone]] which results in decreased expression of ZNF418 mRNA (PMID 32699268)
- [Acrolein co-treated with methacrylaldehyde co-treated with alpha-pinene co-treated with Ozone] results in decreased expression of and results in increased oxidation of ZNF45 mRNA (PMID 32699268)
- [Air Pollutants results in increased abundance of [Acrolein co-treated with methacrylaldehyde co-treated with alpha-pinene co-treated with Ozone]] which results in decreased expression of and results in increased oxidation of ZNF45 mRNA (PMID 32699268)
- [Acrolein co-treated with methacrylaldehyde co-treated with alpha-pinene co-treated with Ozone] results in decreased expression of ZNF451 mRNA (PMID 32699268)
- [Air Pollutants results in increased abundance of [Acrolein co-treated with methacrylaldehyde co-treated with alpha-pinene co-treated with Ozone]] which results in decreased expression of ZNF451 mRNA (PMID 32699268)
- [Acrolein co-treated with methacrylaldehyde co-treated with alpha-pinene co-treated with Ozone] results in increased oxidation of ZNF480 mRNA (PMID 32699268)
- [Air Pollutants results in increased abundance of [Acrolein co-treated with methacrylaldehyde co-treated with alpha-pinene co-treated with Ozone]] which results in increased oxidation of ZNF480 mRNA (PMID 32699268)
- [Acrolein co-treated with methacrylaldehyde co-treated with alpha-pinene co-treated with Ozone] results in decreased expression of ZNF487 mRNA (PMID 32699268)
- [Air Pollutants results in increased abundance of [Acrolein co-treated with methacrylaldehyde co-treated with alpha-pinene co-treated with Ozone]] which results in decreased expression of ZNF487 mRNA (PMID 32699268)
- [Acrolein co-treated with methacrylaldehyde co-treated with alpha-pinene co-treated with Ozone] results in increased oxidation of ZNF532 mRNA (PMID 32699268)
- [Air Pollutants results in increased abundance of [Acrolein co-treated with methacrylaldehyde co-treated with alpha-pinene co-treated with Ozone]] which results in increased oxidation of ZNF532 mRNA (PMID 32699268)
- [Acrolein co-treated with methacrylaldehyde co-treated with alpha-pinene co-treated with Ozone] results in increased expression of ZNF559 mRNA (PMID 32699268)
- [Acrolein co-treated with methacrylaldehyde co-treated with Ozone] results in increased expression of ZNF559 mRNA (PMID 32845096)
- [Air Pollutants results in increased abundance of [Acrolein co-treated with methacrylaldehyde co-treated with alpha-pinene co-treated with Ozone]] which results in increased expression of ZNF559 mRNA (PMID 32699268)
- [Acrolein co-treated with methacrylaldehyde co-treated with alpha-pinene co-treated with Ozone] results in decreased expression of and results in increased oxidation of ZNF562 mRNA (PMID 32699268)
- [Acrolein co-treated with methacrylaldehyde co-treated with Ozone] results in decreased expression of ZNF562 mRNA (PMID 32845096)
- [Air Pollutants results in increased abundance of [Acrolein co-treated with methacrylaldehyde co-treated with alpha-pinene co-treated with Ozone]] which results in decreased expression of and results in increased oxidation of ZNF562 mRNA (PMID 32699268)
- [Acrolein co-treated with methacrylaldehyde co-treated with alpha-pinene co-treated with Ozone] results in decreased expression of ZNF569 mRNA (PMID 32699268)
- [Acrolein co-treated with methacrylaldehyde co-treated with Ozone] results in decreased expression of ZNF569 mRNA (PMID 32845096)
- [Air Pollutants results in increased abundance of [Acrolein co-treated with methacrylaldehyde co-treated with alpha-pinene co-treated with Ozone]] which results in decreased expression of ZNF569 mRNA (PMID 32699268)
- [Acrolein co-treated with methacrylaldehyde co-treated with alpha-pinene co-treated with Ozone] results in increased oxidation of ZNF57 mRNA (PMID 32699268)
- [Air Pollutants results in increased abundance of [Acrolein co-treated with methacrylaldehyde co-treated with alpha-pinene co-treated with Ozone]] which results in increased oxidation of ZNF57 mRNA (PMID 32699268)
- [Acrolein co-treated with methacrylaldehyde co-treated with alpha-pinene co-treated with Ozone] results in decreased expression of ZNF573 mRNA (PMID 32699268)
- [Air Pollutants results in increased abundance of [Acrolein co-treated with methacrylaldehyde co-treated with alpha-pinene co-treated with Ozone]] which results in decreased expression of ZNF573 mRNA (PMID 32699268)
- [Acrolein co-treated with methacrylaldehyde co-treated with alpha-pinene co-treated with Ozone] results in increased oxidation of ZNF587B mRNA (PMID 32699268)
- [Air Pollutants results in increased abundance of [Acrolein co-treated with methacrylaldehyde co-treated with alpha-pinene co-treated with Ozone]] which results in increased oxidation of ZNF587B mRNA (PMID 32699268)
- [Acrolein co-treated with methacrylaldehyde co-treated with alpha-pinene co-treated with Ozone] results in decreased expression of ZNF589 mRNA (PMID 32699268)
- [Air Pollutants results in increased abundance of [Acrolein co-treated with methacrylaldehyde co-treated with alpha-pinene co-treated with Ozone]] which results in decreased expression of ZNF589 mRNA (PMID 32699268)
- [Acrolein co-treated with methacrylaldehyde co-treated with Ozone] results in increased oxidation of ZNF592 mRNA (PMID 32845096)
- [Acrolein co-treated with methacrylaldehyde co-treated with alpha-pinene co-treated with Ozone] results in decreased expression of ZNF597 mRNA (PMID 32699268)
- [Air Pollutants results in increased abundance of [Acrolein co-treated with methacrylaldehyde co-treated with alpha-pinene co-treated with Ozone]] which results in decreased expression of ZNF597 mRNA (PMID 32699268)
- [Acrolein co-treated with methacrylaldehyde co-treated with alpha-pinene co-treated with Ozone] results in decreased expression of ZNF608 mRNA (PMID 32699268)
- [Air Pollutants results in increased abundance of [Acrolein co-treated with methacrylaldehyde co-treated with alpha-pinene co-treated with Ozone]] which results in decreased expression of ZNF608 mRNA (PMID 32699268)
- [Acrolein co-treated with methacrylaldehyde co-treated with alpha-pinene co-treated with Ozone] results in increased oxidation of ZNF624 mRNA (PMID 32699268)
- [Air Pollutants results in increased abundance of [Acrolein co-treated with methacrylaldehyde co-treated with alpha-pinene co-treated with Ozone]] which results in increased oxidation of ZNF624 mRNA (PMID 32699268)
- [Acrolein co-treated with methacrylaldehyde co-treated with alpha-pinene co-treated with Ozone] results in increased oxidation of ZNF627 mRNA (PMID 32699268)
- [Air Pollutants results in increased abundance of [Acrolein co-treated with methacrylaldehyde co-treated with alpha-pinene co-treated with Ozone]] which results in increased oxidation of ZNF627 mRNA (PMID 32699268)
- [Acrolein co-treated with methacrylaldehyde co-treated with alpha-pinene co-treated with Ozone] results in decreased expression of ZNF644 mRNA (PMID 32699268)
- [Air Pollutants results in increased abundance of [Acrolein co-treated with methacrylaldehyde co-treated with alpha-pinene co-treated with Ozone]] which results in decreased expression of ZNF644 mRNA (PMID 32699268)
- [Acrolein co-treated with methacrylaldehyde co-treated with alpha-pinene co-treated with Ozone] results in increased expression of ZNF655 mRNA (PMID 32699268)
- [Air Pollutants results in increased abundance of [Acrolein co-treated with methacrylaldehyde co-treated with alpha-pinene co-treated with Ozone]] which results in increased expression of ZNF655 mRNA (PMID 32699268)
- [Acrolein co-treated with methacrylaldehyde co-treated with alpha-pinene co-treated with Ozone] results in decreased expression of ZNF667 mRNA (PMID 32699268)
- [Acrolein co-treated with methacrylaldehyde co-treated with Ozone] results in decreased expression of ZNF667 mRNA (PMID 32845096)
- [Air Pollutants results in increased abundance of [Acrolein co-treated with methacrylaldehyde co-treated with alpha-pinene co-treated with Ozone]] which results in decreased expression of ZNF667 mRNA (PMID 32699268)
- [Acrolein co-treated with methacrylaldehyde co-treated with alpha-pinene co-treated with Ozone] results in decreased expression of and results in increased oxidation of ZNF668 mRNA (PMID 32699268)
- [Air Pollutants results in increased abundance of [Acrolein co-treated with methacrylaldehyde co-treated with alpha-pinene co-treated with Ozone]] which results in decreased expression of and results in increased oxidation of ZNF668 mRNA (PMID 32699268)
- [Acrolein co-treated with methacrylaldehyde co-treated with alpha-pinene co-treated with Ozone] results in decreased expression of ZNF682 mRNA (PMID 32699268)
- [Air Pollutants results in increased abundance of [Acrolein co-treated with methacrylaldehyde co-treated with alpha-pinene co-treated with Ozone]] which results in decreased expression of ZNF682 mRNA (PMID 32699268)
- [Acrolein co-treated with methacrylaldehyde co-treated with alpha-pinene co-treated with Ozone] results in decreased expression of ZNF699 mRNA (PMID 32699268)
- [Air Pollutants results in increased abundance of [Acrolein co-treated with methacrylaldehyde co-treated with alpha-pinene co-treated with Ozone]] which results in decreased expression of ZNF699 mRNA (PMID 32699268)
- [Acrolein co-treated with methacrylaldehyde co-treated with alpha-pinene co-treated with Ozone] results in increased oxidation of ZNF707 mRNA (PMID 32699268)
- [Air Pollutants results in increased abundance of [Acrolein co-treated with methacrylaldehyde co-treated with alpha-pinene co-treated with Ozone]] which results in increased oxidation of ZNF707 mRNA (PMID 32699268)
- [Acrolein co-treated with methacrylaldehyde co-treated with alpha-pinene co-treated with Ozone] results in decreased expression of ZNF714 mRNA (PMID 32699268)
- [Air Pollutants results in increased abundance of [Acrolein co-treated with methacrylaldehyde co-treated with alpha-pinene co-treated with Ozone]] which results in decreased expression of ZNF714 mRNA (PMID 32699268)
- [Acrolein co-treated with methacrylaldehyde co-treated with alpha-pinene co-treated with Ozone] results in increased expression of ZNF717 mRNA (PMID 32699268)
- [Air Pollutants results in increased abundance of [Acrolein co-treated with methacrylaldehyde co-treated with alpha-pinene co-treated with Ozone]] which results in increased expression of ZNF717 mRNA (PMID 32699268)
- [Acrolein co-treated with methacrylaldehyde co-treated with alpha-pinene co-treated with Ozone] results in decreased expression of ZNF721 mRNA (PMID 32699268)
- [Air Pollutants results in increased abundance of [Acrolein co-treated with methacrylaldehyde co-treated with alpha-pinene co-treated with Ozone]] which results in decreased expression of ZNF721 mRNA (PMID 32699268)
- [Acrolein co-treated with methacrylaldehyde co-treated with alpha-pinene co-treated with Ozone] results in decreased expression of ZNF74 mRNA (PMID 32699268)
- [Air Pollutants results in increased abundance of [Acrolein co-treated with methacrylaldehyde co-treated with alpha-pinene co-treated with Ozone]] which results in decreased expression of ZNF74 mRNA (PMID 32699268)
- [Acrolein co-treated with methacrylaldehyde co-treated with alpha-pinene co-treated with Ozone] results in decreased expression of ZNF761 mRNA (PMID 32699268)
- [Air Pollutants results in increased abundance of [Acrolein co-treated with methacrylaldehyde co-treated with alpha-pinene co-treated with Ozone]] which results in decreased expression of ZNF761 mRNA (PMID 32699268)
- [Acrolein co-treated with methacrylaldehyde co-treated with alpha-pinene co-treated with Ozone] results in decreased expression of and results in increased oxidation of ZNF772 mRNA (PMID 32699268)
- [Acrolein co-treated with methacrylaldehyde co-treated with Ozone] results in decreased expression of ZNF772 mRNA (PMID 32845096)
- [Air Pollutants results in increased abundance of [Acrolein co-treated with methacrylaldehyde co-treated with alpha-pinene co-treated with Ozone]] which results in decreased expression of and results in increased oxidation of ZNF772 mRNA (PMID 32699268)
- [Acrolein co-treated with methacrylaldehyde co-treated with alpha-pinene co-treated with Ozone] results in increased oxidation of ZNF780A mRNA (PMID 32699268)
- [Acrolein co-treated with methacrylaldehyde co-treated with Ozone] results in increased oxidation of ZNF780A mRNA (PMID 32845096)
- [Air Pollutants results in increased abundance of [Acrolein co-treated with methacrylaldehyde co-treated with alpha-pinene co-treated with Ozone]] which results in increased oxidation of ZNF780A mRNA (PMID 32699268)
- [Acrolein co-treated with methacrylaldehyde co-treated with alpha-pinene co-treated with Ozone] results in increased oxidation of ZNF790 mRNA (PMID 32699268)
- [Air Pollutants results in increased abundance of [Acrolein co-treated with methacrylaldehyde co-treated with alpha-pinene co-treated with Ozone]] which results in increased oxidation of ZNF790 mRNA (PMID 32699268)
- [Acrolein co-treated with methacrylaldehyde co-treated with alpha-pinene co-treated with Ozone] results in decreased expression of ZNF791 mRNA (PMID 32699268)
- [Air Pollutants results in increased abundance of [Acrolein co-treated with methacrylaldehyde co-treated with alpha-pinene co-treated with Ozone]] which results in decreased expression of ZNF791 mRNA (PMID 32699268)
- [Acrolein co-treated with methacrylaldehyde co-treated with alpha-pinene co-treated with Ozone] results in increased expression of ZNF821 mRNA (PMID 32699268)
- [Air Pollutants results in increased abundance of [Acrolein co-treated with methacrylaldehyde co-treated with alpha-pinene co-treated with Ozone]] which results in increased expression of ZNF821 mRNA (PMID 32699268)
- [Acrolein co-treated with methacrylaldehyde co-treated with alpha-pinene co-treated with Ozone] results in increased expression of ZNF83 mRNA (PMID 32699268)
